A KEGG ortholog group

Pathways:
  Cellular senescence (map04218)

Functional classification:
  KEGG Orthology (KO) > Brite Hierarchies > Protein families: genetic information processing > Transcription factors
  Transcription factors > Eukaryotic type > Helix-turn-helix > Fork head/winged helix other regulators

Name of this ortholog: forkhead box protein M
KEGG ortholog K09406
Symbol: FOXM

Genes in model organisms:
  Homo sapiens (human): FOXM1
  Mus musculus (house mouse): Foxm1
  Rattus norvegicus (rat): Foxm1
  Danio rerio (zebrafish): foxm1

References:
  Fu Z et al. Plk1-dependent phosphorylation of FoxM1 regulates a transcriptional programme required for mitotic progression. Nat Cell Biol 10:1076-82 (2008) doi:10.1038/ncb1767
  Westendorf JM et al. Cloning of cDNAs for M-phase phosphoproteins recognized by the MPM2 monoclonal antibody and determination of the phosphorylated epitope. Proc Natl Acad Sci U S A 91:714-8 (1994) PMID:8290587
